Secondary Metabolites: Ubiquinol biosynthesis (PW000981)

Organism: Escherichia coli K-12 MG1655
Source: ECMDB

Proteins:
2-octaprenyl-3-methyl-6-methoxy-1,4-benzoquinol hydroxylase (ubiF, b0662, P75728); 2-octaprenyl-6-methoxyphenol hydroxylase (ubiH, b2907, P25534); 2-octaprenylphenol hydroxylase (ubiI, b2906, P25535); 3-demethylubiquinone-9 3-methyltransferase (ubiG, b2232, P17993); 3-octaprenyl-4-hydroxybenzoate carboxy-lyase (ubiD, b3843, P0AAB4); 4-hydroxybenzoate octaprenyltransferase (ubiA, b4040, P0AGK1); Chorismate--pyruvate lyase (ubiC, b4039, P26602); Octaprenyl-diphosphate synthase (ispB, b3187, P0AD57); Ubiquinone/menaquinone biosynthesis methyltransferase ubiE (ubiE, b3833, P0A887)

Metabolites:
2-Octaprenyl-6-hydroxyphenol; 2-Octaprenyl-6-methoxy-1,4-benzoquinol; 2-Octaprenylphenol; 2-methoxy-6-(all-trans-octaprenyl)phenol; 3-Octaprenyl-4-hydroxybenzoate; 3-demethylubiquinol-8; 4-Hydroxybenzoic acid; 6-Methoxy-3-methyl-2-all-trans-octaprenyl-1,4-benzoquinol; Carbon dioxide; Chorismate; Farnesyl pyrophosphate; Hydrogen ion; Isopentenyl pyrophosphate; Magnesium; Manganese; NADP; NADPH; Octaprenyl diphosphate; Oxygen; Pyrophosphate; Pyruvic acid; S-Adenosylhomocysteine; Ubiquinol 8; Ubiquinol-8; Water; Zinc

Reactions of these enzymes among the pathway's metabolites:
1. Chorismate => Pyruvic acid + 4-Hydroxybenzoic acid; enzyme: Chorismate--pyruvate lyase (ubiC)
2. Farnesyl pyrophosphate + 5 Isopentenyl pyrophosphate => 5 Pyrophosphate + Octaprenyl diphosphate; enzyme: Octaprenyl-diphosphate synthase (ispB)
3. 4-Hydroxybenzoic acid + Octaprenyl diphosphate => Pyrophosphate + 3-Octaprenyl-4-hydroxybenzoate; enzyme: 4-hydroxybenzoate octaprenyltransferase (ubiA)
4. 3-Octaprenyl-4-hydroxybenzoate + Hydrogen Ion => Carbon dioxide + 2-Octaprenylphenol; enzyme: 3-octaprenyl-4-hydroxybenzoate carboxy-lyase (ubiD)
5. 2-Octaprenylphenol + Hydrogen ion + NADPH + Oxygen => NADP + Water + 2-Octaprenyl-6-hydroxyphenol; enzyme: 2-octaprenylphenol hydroxylase (ubiI)